Reaction: ATP + Fludarabine <-> ADP + Fludarabine phosphate (SABIO-RK)

Dictyostelium discoideum: deoxyadenosine kinase (EC 2.7.1.76), dak (Q54YL2). Source: Dictyostelium discoideum salvages purine deoxyribonucleosides by highly specific bacterial-like deoxyribonucleoside kinases (PMID 17448496).
  - Fludarabine + ATP => ADP + Fludarabine phosphate; rate law Michaelis-Menten; recombinant; pH 8, 22 °C; kcat/Km(Fludarabine) 2.3e+04 M^-1 s^-1, Km(Fludarabine) 0.000146 ± 3.6e-05 M, concentration(ATP) 0.0025 M, concentration(Fludarabine) 1e-06 to 0.0001 M, kcat 3.3 s^-1, Vmax 0.000115 ± 2e-05 mol s^-1 g^-1